N-glycan metabolism in Haemonchus contortus
Subsystem of Haecon_GEMv05, a genome-scale metabolic model of Haemonchus contortus. It holds 88 reactions and 46 genes.

- dimethylallyl-PP + farnesyl-PP -> PPi + trans,trans,cis-geranyl-geranyl-pp in the cytosol. MAR01532 (EC 2.5.1.10), encoded by V3C99_004842 or V3C99_008853. PMID 9741684, 9054372.
- 16 isopentenyl-pPP + trans,trans,cis-geranyl-geranyl-pp -> dehydrodolichol-diphosphate + 16 PPi in the cytosol. (2E,6E)-farnesyl-diphosphate:isopentenyl-diphosphate cistransferase (adding 10-55 isopentenyl units) (EC 2.5.1.87), encoded by V3C99_004124.
- dehydrodolichol-diphosphate + H2O -> dehydrodolichol-phosphate + H+ + Pi in the cytosol. MAR07258, no gene assigned.
- dehydrodolichol-phosphate + H2O -> dehydrodolichol + Pi in the cytosol. MAR07259, no gene assigned.
- dehydrodolichol + H+ + NADPH -> dolichol + NADP+ in the cytosol. MAR07260, no gene assigned.
- CTP + dolichol -> CDP + dolichyl-phosphate + H+ in the cytosol. CTP:dolichol O-phosphotransferase (EC 2.7.1.108), encoded by V3C99_002944.
- dolichyl-phosphate + UDP-N-acetylglucosamine -> N-acetyl-D-glucosaminyldiphosphodolichol + UMP in the cytosol. UDP-N-acetyl-D-glucosamine:dolichyl-phosphate N-acetyl-D-glucosamine phosphotransferase (EC 2.7.8.15), encoded by V3C99_015223.
- N-acetyl-D-glucosaminyldiphosphodolichol + UDP-N-acetylglucosamine -> H+ + N,N-chitobiosyldiphosphodolichol + UDP in the cytosol. MAR07265 (EC 2.4.1.141), encoded by V3C99_016511.
- GDP-mannose + N,N-chitobiosyldiphosphodolichol -> beta-D-mannosyldiacetylchitobiosyldiphosphodolichol + GDP + H+ in the cytosol. MAR07266 (EC 2.4.1.142), encoded by V3C99_001773.
- beta-D-mannosyldiacetylchitobiosyldiphosphodolichol + GDP-mannose -> alpha-D-mannosyl-beta-D-mannosyl-diacetylchitobiosyldiphosphodolichol + GDP + H+ in the cytosol. GDPmannose:glycolipid 1,3-alpha-D-mannosyltransferase (EC 2.4.1.132), encoded by V3C99_012156 or V3C99_016053.
- alpha-D-mannosyl-beta-D-mannosyl-diacetylchitobiosyldiphosphodolichol + GDP-mannose -> G00005 + GDP + H+ in the cytosol. GDP-D-mannose:D-Man-alpha-(1->3)-D-Man-beta-(1->4)-D-GlcNAc-beta-(1->4)-D-GlcNAc-diphosphodolichol alpha-6-mannosyltransferase (EC 2.4.1.257), encoded by V3C99_012156 or V3C99_016053.
- G00005 + GDP-mannose -> G10526 + GDP + H+ in the cytosol. GDP-mannose:glycolipid 1,2-alpha-D-mannosyltransferase (EC 2.4.1.131), encoded by V3C99_002548.
- G10526 + GDP-mannose -> G00006 + GDP + H+ in the cytosol. GDP-mannose:glycolipid 1,2-alpha-D-mannosyltransferase (EC 2.4.1.131), encoded by V3C99_002548.
- dolichyl-phosphate + GDP-mannose -> dolichyl-phosphate-D-mannose + GDP in the cytosol. GDPmannose:dolichyl-phosphate O-beta-D-mannosyltransferase (EC 2.4.1.83), encoded by V3C99_015632.
- dolichyl-phosphate + UDP-glucose -> UDP + dolichyl-D-glucosyl-phosphate in the cytosol. UDPglucose:Dolichyl-Phosphate Beta-D-Glucosyltransferase (Liver) (EC 2.4.1.117), encoded by V3C99_014324. PMID 8280060.
- dolichyl-D-glucosyl-phosphate [cytosol] -> dolichyl-D-glucosyl-phosphate [endoplasmic reticulum]. Dolichyl Beta-D-Glucosyl Phosphate Flippase (Liver), no gene assigned. PMID 12137737.
- dolichyl-D-glucosyl-phosphate + G00007 -> dolichyl-phosphate + G10598 + H+ in the endoplasmic reticulum. dolichyl beta-D-glucosyl phosphate:D-Man-alpha-(1->2)-D-Man-alpha-(1->2)-D-Man-alpha-(1->3)-[D-Man-alpha-(1->2)-D-Man-alpha-(1->3)-[D-Man-alpha-(1->2)-D-Man-alpha-(1->6)]-D-Man-alpha-(1->6)]-D-Man-beta-(1->4)-D-GlcNAc-beta-(1->4)-D-GlcNAc-diphosphodolichol alpha-1,3-glucosyltransferase (EC 2.4.1.267), encoded by V3C99_009212.
- dolichyl-phosphate + H2O -> dolichol + Pi in the endoplasmic reticulum. MAR07261 (EC 2.4.1.256), encoded by V3C99_003241.
- dolichol [endoplasmic reticulum] <-> dolichol [cytosol]. Dolichol Diffusion, Human (Uterus) (EC 3.6.1.43), no gene assigned.
- dolichyl-phosphate + UDP-glucose -> dolichyl-D-glucosyl-phosphate + UDP in the endoplasmic reticulum. UDPglucose:dolichyl-phosphate beta-D-glucosyltransferase (EC 2.4.1.117), encoded by V3C99_014324.
- dolichyl-D-glucosyl-phosphate + G10598 -> dolichyl-phosphate + G10599 + H+ in the endoplasmic reticulum. dolichyl beta-D-glucosyl phosphate:D-Glc-alpha-(1->3)-D-Man-alpha-(1->2)-D-Man-alpha-(1->2)-D-Man-alpha-(1->3)-[D-Man-alpha-(1->2)-D-Man-alpha-(1->3)-[D-Man-alpha-(1->2)-D-Man-alpha-(1->6)]-D-Man-alpha-(1->6)]-D-Man-beta-(1->4)-D-GlcNAc-beta-(1->4)-D-GlcNAc-diphosphodolichol alpha-1,3-glucosyltransferase (EC 2.4.1.265), encoded by V3C99_013592.
- dolichyl-D-glucosyl-phosphate + G10599 -> (Glc)3 (GlcNAc)2 (Man)9 (PP-Dol)1 + dolichyl-phosphate + H+ in the endoplasmic reticulum. dolichyl beta-D-glucosyl phosphate:D-Glc-alpha-(1->3)-D-Glc-alpha-(1->3)-D-Man-alpha-(1->2)-D-Man-alpha-(1->2)-D-Man-alpha-(1->3)-[D-Man-alpha-(1->2)-D-Man-alpha-(1->3)-[D-Man-alpha-(1->2)-D-Man-alpha-(1->6)]-D-Man-alpha-(1->6)]-D-Man-beta-(1->4)-D-GlcNAc-beta-(1->4)-D-GlcNAc-diphosphodolichol alpha-1,2-glucosyltransferase (EC 2.4.1.256), encoded by V3C99_003241 or V3C99_013592.
- (Glc)3 (GlcNAc)2 (Man)9 (PP-Dol)1 + [protein]-L-asparagine -> (alpha-D-Glucosyl)3-(alpha-D-mannosyl)8-beta-D-mannosyl-diacetylchitobiosyl-L-asparagine (protein) + dolichyl-diphosphate + H+ in the endoplasmic reticulum. MAR07285 (EC 2.4.99.18), encoded by (V3C99_005438 and V3C99_009481 and V3C99_012330 and V3C99_019066) or (V3C99_001596 and V3C99_002119 and V3C99_005438 and V3C99_009481 and V3C99_012330 and V3C99_019066).
- (alpha-D-Glucosyl)3-(alpha-D-mannosyl)8-beta-D-mannosyl-diacetylchitobiosyl-L-asparagine (protein) + H2O -> (alpha-D-Glucosyl)2-(alpha-D-mannosyl)8-beta-D-mannosyl-diacetylchitobiosyl-L-asparagine (protein) + glucose in the endoplasmic reticulum. MAR07286 (EC 3.2.1.106), encoded by V3C99_008432.
- (alpha-D-Glucosyl)2-(alpha-D-mannosyl)8-beta-D-mannosyl-diacetylchitobiosyl-L-asparagine (protein) + H2O -> (alpha-D-Glucosyl)-(alpha-D-mannosyl)8-beta-D-mannosyl-diacetylchitobiosyl-L-asparagine (protein) + glucose in the endoplasmic reticulum. MAR07287 (EC 3.2.1.84), encoded by V3C99_013909.
- (alpha-D-Glucosyl)-(alpha-D-mannosyl)8-beta-D-mannosyl-diacetylchitobiosyl-L-asparagine (protein) + H2O -> glucosyl-(alpha-D-mannosyl)7-beta-D-mannosyl-diacetylchitobiosyl-L-asparagine, isoform C (protein) + mannose in the endoplasmic reticulum. MAR07288, no gene assigned.
- glucosyl-(alpha-D-mannosyl)7-beta-D-mannosyl-diacetylchitobiosyl-L-asparagine, isoform C (protein) + H2O -> glucosyl-(alpha-D-mannosyl)6-beta-D-mannosyl-diacetylchitobiosyl-L-asparagine (protein) + mannose in the endoplasmic reticulum. MAR07291 (EC 3.2.1.113), encoded by V3C99_002018 or V3C99_003659 or V3C99_015526.
- (alpha-D-Glucosyl)-(alpha-D-mannosyl)8-beta-D-mannosyl-diacetylchitobiosyl-L-asparagine (protein) + H2O -> glucosyl-(alpha-D-mannosyl)7-beta-D-mannosyl-diacetylchitobiosyl-L-asparagine, isoform B (protein) + mannose in the endoplasmic reticulum. MAR07289 (EC 3.2.1.113), encoded by V3C99_002018 or V3C99_003659 or V3C99_015526.
- glucosyl-(alpha-D-mannosyl)7-beta-D-mannosyl-diacetylchitobiosyl-L-asparagine, isoform B (protein) + H2O -> glucosyl-(alpha-D-mannosyl)6-beta-D-mannosyl-diacetylchitobiosyl-L-asparagine (protein) + mannose in the endoplasmic reticulum. MAR07292, no gene assigned.
- (alpha-D-Glucosyl)-(alpha-D-mannosyl)8-beta-D-mannosyl-diacetylchitobiosyl-L-asparagine (protein) + H2O -> (alpha-D-mannosyl)8-beta-D-mannosyl-diacetylchitobiosyl-L-asparagine (protein) + glucose in the endoplasmic reticulum. MAR07290, no gene assigned.
- (alpha-D-mannosyl)8-beta-D-mannosyl-diacetylchitobiosyl-L-asparagine (protein) + H2O -> (alpha-D-mannosyl)7-beta-D-mannosyl-diacetylchitobiosyl-L-asparagine, isoform B (protein) + mannose in the endoplasmic reticulum. MAR07293 (EC 3.2.1.113), encoded by V3C99_002018 or V3C99_003659 or V3C99_015526.
- dolichyl-D-glucosyl-phosphate + H2O -> dolichyl-phosphate + glucose + H+ in the endoplasmic reticulum. MAR08692, no gene assigned.
- dolichyl-phosphate-D-mannose + G00006 -> dolichyl-phosphate + G10595 + H+ in the endoplasmic reticulum. MAR07274 (EC 2.4.1.258), encoded by V3C99_010940.
- dolichyl-phosphate-D-mannose + G10595 -> dolichyl-phosphate + G10596 + H+ in the endoplasmic reticulum. MAR07275 (EC 2.4.1.259), encoded by V3C99_011823.
- dolichyl-phosphate-D-mannose + G10596 -> dolichyl-phosphate + G10597 + H+ in the endoplasmic reticulum. MAR07276 (EC 2.4.1.260), encoded by V3C99_010940 or V3C99_015632.
- dolichyl-phosphate-D-mannose + G10597 -> dolichyl-phosphate + G00007 + H+ in the endoplasmic reticulum. MAR07277 (EC 2.4.1.261), encoded by V3C99_011823.
- (alpha-D-Glucosyl)3-(alpha-D-mannosyl)8-beta-D-mannosyl-diacetylchitobiosyl-L-asparagine (protein) + 4 H2O -> (alpha-D-mannosyl)7-beta-D-mannosyl-diacetylchitobiosyl-L-asparagine, isoform A (protein) + 3 glucose + mannose in the Golgi apparatus. MAR07301, no gene assigned.
- (alpha-D-mannosyl)7-beta-D-mannosyl-diacetylchitobiosyl-L-asparagine, isoform A (protein) + H2O -> (alpha-D-mannosyl)6-beta-D-mannosyl-diacetylchitobiosyl-L-asparagine (protein) (A) + mannose in the Golgi apparatus. MAR07310 (EC 3.2.1.113), encoded by V3C99_002018 or V3C99_003659 or V3C99_015526.
- (alpha-D-mannosyl)6-beta-D-mannosyl-diacetylchitobiosyl-L-asparagine (protein) (A) + H2O -> (alpha-D-mannosyl)5-beta-D-mannosyl-diacetylchitobiosyl-L-asparagine (protein) (C) + mannose in the Golgi apparatus. MAR07315 (EC 3.2.1.113), encoded by V3C99_002018 or V3C99_003659 or V3C99_015526.
- (alpha-D-mannosyl)5-beta-D-mannosyl-diacetylchitobiosyl-L-asparagine (protein) (C) + H2O -> (alpha-D-mannosyl)4-beta-D-mannosyl-diacetylchitobiosyl-L-asparagine (protein) + mannose in the Golgi apparatus. MAR07320 (EC 3.2.1.113), encoded by V3C99_002018 or V3C99_003659 or V3C99_015526.
- (alpha-D-mannosyl)4-beta-D-mannosyl-diacetylchitobiosyl-L-asparagine (protein) + UDP-N-acetylglucosamine -> H+ + nm4masn + UDP in the Golgi apparatus. MAR07323 (EC 2.4.1.101), encoded by V3C99_005112.
- 2 H2O + nm4masn -> 2 mannose + nm2masn in the Golgi apparatus. MAR07324 (EC 3.2.1.114), encoded by V3C99_000685.
- nm2masn + UDP-N-acetylglucosamine -> H+ + n2m2masn + UDP in the Golgi apparatus. MAR07325 (EC 2.4.1.143), encoded by V3C99_006797.
- n2m2masn + UDP-N-acetylglucosamine -> G00020 + H+ + UDP in the Golgi apparatus. MAR07327 (EC 2.4.1.145), encoded by V3C99_013856 or V3C99_013858 or V3C99_014839.
- G00020 + UDP-N-acetylglucosamine -> G00021 + H+ + UDP in the Golgi apparatus. MAR07328 (EC 2.4.1.155), encoded by V3C99_005916.
- GDP-L-fucose + n2m2masn -> fn2m2masn + GDP + H+ in the Golgi apparatus. MAR07332 (EC 2.4.1.68), encoded by V3C99_015780.
- fn2m2masn + 2 UDP-galactose -> 2 H+ + l2fn2m2masn + 2 UDP in the Golgi apparatus. MAR07333 (EC 2.4.1.38), encoded by V3C99_016014 or V3C99_016015.
- n2m2masn + UDP-N-acetylglucosamine -> H+ + n3m2masn + UDP in the Golgi apparatus. MAR08693 (EC 2.4.1.145), encoded by V3C99_013856 or V3C99_013858 or V3C99_014839.
- n3m2masn + UDP-N-acetylglucosamine -> H+ + n4m2masn + UDP in the Golgi apparatus. MAR08694 (EC 2.4.1.155), encoded by V3C99_005916.
- n4m2masn + UDP-N-acetylglucosamine -> H+ + n5m2masn + UDP in the Golgi apparatus. MAR08695, no gene assigned.
- (alpha-D-mannosyl)7-beta-D-mannosyl-diacetylchitobiosyl-L-asparagine, isoform A (protein) + H2O -> (alpha-D-mannosyl)6-beta-D-mannosyl-diacetylchitobiosyl-L-asparagine (protein) (C) + mannose in the Golgi apparatus. MAR07313 (EC 3.2.1.113), encoded by V3C99_002018 or V3C99_003659 or V3C99_015526.
- (alpha-D-mannosyl)6-beta-D-mannosyl-diacetylchitobiosyl-L-asparagine (protein) (C) + H2O -> (alpha-D-mannosyl)5-beta-D-mannosyl-diacetylchitobiosyl-L-asparagine (protein) (C) + mannose in the Golgi apparatus. MAR07319 (EC 3.2.1.113), encoded by V3C99_002018 or V3C99_003659 or V3C99_015526.
- (alpha-D-Glucosyl)2-(alpha-D-mannosyl)8-beta-D-mannosyl-diacetylchitobiosyl-L-asparagine (protein) + 3 H2O -> (alpha-D-mannosyl)7-beta-D-mannosyl-diacetylchitobiosyl-L-asparagine, isoform A (protein) + 2 glucose + mannose in the Golgi apparatus. MAR07302, no gene assigned.
- (alpha-D-Glucosyl)-(alpha-D-mannosyl)8-beta-D-mannosyl-diacetylchitobiosyl-L-asparagine (protein) + 2 H2O -> (alpha-D-mannosyl)7-beta-D-mannosyl-diacetylchitobiosyl-L-asparagine, isoform A (protein) + glucose + mannose in the Golgi apparatus. MAR07303, no gene assigned.
- glucosyl-(alpha-D-mannosyl)7-beta-D-mannosyl-diacetylchitobiosyl-L-asparagine, isoform C (protein) + 2 H2O -> (alpha-D-mannosyl)6-beta-D-mannosyl-diacetylchitobiosyl-L-asparagine (protein) (C) + glucose + mannose in the Golgi apparatus. MAR07304, no gene assigned.
- glucosyl-(alpha-D-mannosyl)7-beta-D-mannosyl-diacetylchitobiosyl-L-asparagine, isoform B (protein) + 2 H2O -> (alpha-D-mannosyl)6-beta-D-mannosyl-diacetylchitobiosyl-L-asparagine (protein) (B2) + glucose + mannose in the Golgi apparatus. MAR07305, no gene assigned.
- (alpha-D-mannosyl)6-beta-D-mannosyl-diacetylchitobiosyl-L-asparagine (protein) (B2) + H2O -> (alpha-D-mannosyl)5-beta-D-mannosyl-diacetylchitobiosyl-L-asparagine (protein) (B1) + mannose in the Golgi apparatus. MAR07317 (EC 3.2.1.113), encoded by V3C99_002018 or V3C99_003659 or V3C99_015526.
- (alpha-D-mannosyl)5-beta-D-mannosyl-diacetylchitobiosyl-L-asparagine (protein) (B1) + H2O -> (alpha-D-mannosyl)4-beta-D-mannosyl-diacetylchitobiosyl-L-asparagine (protein) + mannose in the Golgi apparatus. MAR07321 (EC 3.2.1.113), encoded by V3C99_002018 or V3C99_003659 or V3C99_015526.
- (alpha-D-mannosyl)6-beta-D-mannosyl-diacetylchitobiosyl-L-asparagine (protein) (B2) + H2O -> (alpha-D-mannosyl)5-beta-D-mannosyl-diacetylchitobiosyl-L-asparagine (protein) (B2) + mannose in the Golgi apparatus. MAR07318 (EC 3.2.1.113), encoded by V3C99_002018 or V3C99_003659 or V3C99_015526.
- (alpha-D-mannosyl)5-beta-D-mannosyl-diacetylchitobiosyl-L-asparagine (protein) (B2) + H2O -> (alpha-D-mannosyl)4-beta-D-mannosyl-diacetylchitobiosyl-L-asparagine (protein) + mannose in the Golgi apparatus. MAR07322 (EC 3.2.1.113), encoded by V3C99_002018 or V3C99_003659 or V3C99_015526.
- glucosyl-(alpha-D-mannosyl)6-beta-D-mannosyl-diacetylchitobiosyl-L-asparagine (protein) + 2 H2O -> (alpha-D-mannosyl)5-beta-D-mannosyl-diacetylchitobiosyl-L-asparagine (protein) (B1) + glucose + mannose in the Golgi apparatus. MAR07306, no gene assigned.
- (alpha-D-mannosyl)8-beta-D-mannosyl-diacetylchitobiosyl-L-asparagine (protein) + H2O -> (alpha-D-mannosyl)7-beta-D-mannosyl-diacetylchitobiosyl-L-asparagine, isoform A (protein) + mannose in the Golgi apparatus. MAR07308 (EC 3.2.1.113), encoded by V3C99_002018 or V3C99_003659 or V3C99_015526.
- (alpha-D-mannosyl)8-beta-D-mannosyl-diacetylchitobiosyl-L-asparagine (protein) + H2O -> (alpha-D-mannosyl)7-beta-D-mannosyl-diacetylchitobiosyl-L-asparagine, isoform C (protein) + mannose in the Golgi apparatus. MAR07309 (EC 3.2.1.113), encoded by V3C99_002018 or V3C99_003659 or V3C99_015526.
- (alpha-D-mannosyl)7-beta-D-mannosyl-diacetylchitobiosyl-L-asparagine, isoform C (protein) + H2O -> (alpha-D-mannosyl)6-beta-D-mannosyl-diacetylchitobiosyl-L-asparagine (protein) (C) + mannose in the Golgi apparatus. MAR07314 (EC 3.2.1.113), encoded by V3C99_002018 or V3C99_003659 or V3C99_015526.
- (alpha-D-mannosyl)7-beta-D-mannosyl-diacetylchitobiosyl-L-asparagine, isoform B (protein) + H2O -> (alpha-D-mannosyl)6-beta-D-mannosyl-diacetylchitobiosyl-L-asparagine (protein) (B1) + mannose in the Golgi apparatus. MAR07311 (EC 3.2.1.113), encoded by V3C99_002018 or V3C99_003659 or V3C99_015526.
- (alpha-D-mannosyl)6-beta-D-mannosyl-diacetylchitobiosyl-L-asparagine (protein) (B1) + H2O -> (alpha-D-mannosyl)5-beta-D-mannosyl-diacetylchitobiosyl-L-asparagine (protein) (B1) + mannose in the Golgi apparatus. MAR07316 (EC 3.2.1.113), encoded by V3C99_002018 or V3C99_003659 or V3C99_015526.
- (alpha-D-mannosyl)7-beta-D-mannosyl-diacetylchitobiosyl-L-asparagine, isoform B (protein) + H2O -> (alpha-D-mannosyl)6-beta-D-mannosyl-diacetylchitobiosyl-L-asparagine (protein) (B2) + mannose in the Golgi apparatus. MAR07312 (EC 3.2.1.113), encoded by V3C99_002018 or V3C99_003659 or V3C99_015526.
- H2O + PA6 -> 6-deoxy-L-galactose + de-Fuc form of PA6 in the extracellular. MAR07580 (EC 3.2.1.51), encoded by V3C99_017557.
- H2O + PA6 -> 6-deoxy-L-galactose + de-Fuc form of PA6 in the lysosome. MAR07582 (EC 3.2.1.51), encoded by V3C99_017557.
- de-Fuc form of PA6 + H2O -> [protein]-L-asparagine + de-Fuc form of PA6 (wo peptide linkage) in the lysosome. MAR07574 (EC 3.5.1.26), encoded by V3C99_005617.
- de-Fuc form of PA6 (wo peptide linkage) + H2O -> de-Fuc, GlcNAc removed PA6 (wo peptide linkage) + N-acetylglucosamine in the lysosome. MAR07575 (EC 3.2.1.96), encoded by V3C99_002728.
- de-Fuc, GlcNAc removed PA6 (wo peptide linkage) + 2 H2O -> l2n2m2mn + 2 N-acetylneuraminate in the lysosome. MAR07576 (EC 3.4.16.5, 3.2.1.18, 3.2.1.23), encoded by V3C99_008085.
- 2 H2O + l2n2m2mn -> 2 galactose + n2m2mn in the lysosome. MAR07577 (EC 3.1.6.4, 3.2.1.18, 3.2.1.23, 3.4.16.5), encoded by V3C99_008085.
- 2 H2O + n2m2mn -> (alpha-D-mannosyl)2-beta-D-mannosyl-N-acetylglucosamine + 2 N-acetylglucosamine in the lysosome. MAR07578 (EC 3.2.1.52), encoded by V3C99_014236 or V3C99_014237.
- (alpha-D-mannosyl)2-beta-D-mannosyl-N-acetylglucosamine + 2 H2O -> beta-1,4-mannose-N-acetylglucosamine + 2 mannose in the lysosome. MAR07428 (EC 3.2.1.24), encoded by V3C99_008494.
- beta-1,4-mannose-N-acetylglucosamine + H2O -> mannose + N-acetylglucosamine in the lysosome. MAR07429 (EC 3.2.1.25), encoded by V3C99_001632.
- H2O + n2m2nmasn -> [protein]-L-asparagine + n2m2nm in the lysosome. MAR07585 (EC 3.5.1.26), encoded by V3C99_005617.
- H2O + n2m2nm -> n2m2nmn + N-acetylglucosamine in the lysosome. MAR07586, encoded by V3C99_002728.
- 3 H2O + n2m2nmn -> (alpha-D-mannosyl)2-beta-D-mannosyl-N-acetylglucosamine + 3 N-acetylglucosamine in the lysosome. MAR07587 (EC 3.2.1.52), encoded by V3C99_014236 or V3C99_014237.
- H2O + de-Fuc form of PA6 (wo peptide linkage) -> N-acetylglucosamine + de-Fuc, GlcNAc removed PA6 (wo peptide linkage) in the cytosol. Endo-Beta-N-Acetylglucosaminidase (EC 3.2.1.96), encoded by V3C99_002728. PMID 12114544.
- H2O + n2m2nm -> N-acetylglucosamine + n2m2nmn in the cytosol. Endo-Beta-N-Acetylglucosaminidase (EC 3.2.1.96), encoded by V3C99_002728. PMID 12114544.
- (alpha-D-Glucosyl)-(alpha-D-mannosyl)8-beta-D-mannosyl-diacetylchitobiosyl-L-asparagine (protein) + H2O -> (alpha-D-mannosyl)7-beta-D-mannosyl-diacetylchitobiosyl-L-asparagine, isoform A (protein) + Glucose-1,3-Mannose Oligosaccharide in the Golgi apparatus. Endomannosidase (Glc1Man-Producing), Golgi Apparatus, no gene assigned. PMID 11007802, 12770767.
- (alpha-D-Glucosyl)2-(alpha-D-mannosyl)8-beta-D-mannosyl-diacetylchitobiosyl-L-asparagine (protein) + H2O -> (alpha-D-mannosyl)7-beta-D-mannosyl-diacetylchitobiosyl-L-asparagine, isoform A (protein) + (2)[Glucose-1,3]-Mannose Oligosaccharide in the Golgi apparatus. Endomannosidase (Glc2Man-Producing), Golgi Apparatus (EC 3.2.1.96), no gene assigned. PMID 11007802, 12770767.
- (alpha-D-Glucosyl)3-(alpha-D-mannosyl)8-beta-D-mannosyl-diacetylchitobiosyl-L-asparagine (protein) + H2O -> (alpha-D-mannosyl)7-beta-D-mannosyl-diacetylchitobiosyl-L-asparagine, isoform A (protein) + Glucose-1,2-(2)[Glucose-1,3]-Mannose Oligosaccharide in the Golgi apparatus. Endomannosidase (Glc3Man-Producing), Golgi Apparatus (EC 3.2.1.96), no gene assigned. PMID 11007802, 12770767.
- glucosyl-(alpha-D-mannosyl)7-beta-D-mannosyl-diacetylchitobiosyl-L-asparagine, isoform C (protein) + H2O -> (alpha-D-mannosyl)6-beta-D-mannosyl-diacetylchitobiosyl-L-asparagine (protein) (C) + Glucose-1,3-Mannose Oligosaccharide in the Golgi apparatus. Endomannosidase (M6Masnc-Producing), Golgi Apparatus (EC 3.2.1.96), no gene assigned. PMID 11007802.
- glucosyl-(alpha-D-mannosyl)7-beta-D-mannosyl-diacetylchitobiosyl-L-asparagine, isoform B (protein) + H2O -> (alpha-D-mannosyl)6-beta-D-mannosyl-diacetylchitobiosyl-L-asparagine (protein) (B2) + Glucose-1,3-Mannose Oligosaccharide in the Golgi apparatus. Endomannosidase (M6Masnb2-Producing), Golgi Apparatus (EC 3.2.1.96), no gene assigned.
- glucosyl-(alpha-D-mannosyl)6-beta-D-mannosyl-diacetylchitobiosyl-L-asparagine (protein) + H2O -> (alpha-D-mannosyl)5-beta-D-mannosyl-diacetylchitobiosyl-L-asparagine (protein) (B1) + Glucose-1,3-Mannose Oligosaccharide in the Golgi apparatus. Endomannosidase (M5Masnb1-Producing), Golgi Apparatus (EC 3.2.1.96), no gene assigned.
- farnesyl-PP + isopentenyl-pPP -> PPi + trans,trans,cis-geranyl-geranyl-pp in the cytosol. Farnesyltranstransferase (Trans, Trans, Cis-Geranylgeranyl Diphosphate-Generating) (EC 6.3.2.17), no gene assigned.

Genes: V3C99_004842, V3C99_008853, V3C99_004124, V3C99_003241, V3C99_002944, V3C99_015223, V3C99_016511, V3C99_001773, V3C99_012156, V3C99_016053, V3C99_002548, V3C99_015632, V3C99_010940, V3C99_011823, V3C99_014324, V3C99_009212, V3C99_013592, V3C99_005438, V3C99_009481, V3C99_012330, V3C99_019066, V3C99_001596, V3C99_002119, V3C99_008432, V3C99_013909, V3C99_002018, V3C99_003659, V3C99_015526, V3C99_005112, V3C99_000685, V3C99_006797, V3C99_013856, V3C99_013858, V3C99_014839, V3C99_005916, V3C99_015780, V3C99_016014, V3C99_016015, V3C99_008494, V3C99_001632, V3C99_005617, V3C99_002728, V3C99_008085, V3C99_014236, V3C99_014237, V3C99_017557